Organism: Shewanella putrefaciens (strain CN-32 / ATCC BAA-453)

Member: Fructose-1,6-bisphosphatase class 1, gene fbp (Sputcn32_0676), UniProt A4Y373, EC 3.1.3.11
  beta-D-fructose 1,6-bisphosphate + H2O = beta-D-fructose 6-phosphate + phosphate [RHEA:11064]
  Cofactors: Mg(2+)
  Location: Cytoplasm
  Evidence for the pathway: by sequence model
Member: Phosphoenolpyruvate carboxykinase (ATP), gene pckA (Sputcn32_3571), UniProt A4YBE7, EC 4.1.1.49
  oxaloacetate + ATP = phosphoenolpyruvate + ADP + CO2 [RHEA:18617]
  Cofactors: Mn(2+)
  Location: Cytoplasm
  Evidence for the pathway: by sequence model
Member: Glucose-6-phosphate isomerase, gene pgi (Sputcn32_1048), UniProt A4Y493, EC 5.3.1.9
  alpha-D-glucose 6-phosphate = beta-D-fructose 6-phosphate [RHEA:11816]
  Location: Cytoplasm
  Evidence for the pathway: by sequence model
Member: Triosephosphate isomerase, gene tpiA (Sputcn32_2838), UniProt A4Y9C4, EC 5.3.1.1
  D-glyceraldehyde 3-phosphate = dihydroxyacetone phosphate [RHEA:18585]
  Location: Cytoplasm
  Function: Involved in the gluconeogenesis. Catalyzes stereospecifically the conversion of dihydroxyacetone phosphate (DHAP) to D-glyceraldehyde-3-phosphate (G3P).
  Evidence for the pathway: by sequence model

Pathway: gluconeogenesis (carbohydrate biosynthesis) in Shewanella putrefaciens (strain CN-32 / ATCC BAA-453).
